N,N-dimethylphytosphingosine
Homo sapiens, Comparative Toxicogenomics Database, MeSH C542681

N,N-dimethylphytosphingosine results in increased activity of protein:
- BAX, CASP3, CASP9 (PMID 19481559)

N,N-dimethylphytosphingosine results in decreased expression of protein:
- BCL2, BCL2L1, MCL1 (PMID 19481559)

N,N-dimethylphytosphingosine results in increased cleavage of protein:
- BID, PARP1 (PMID 19481559)

Interactions in context:
- BCL2 results in decreased susceptibility to N,N-dimethylphytosphingosine (PMID 19481559)
- BCL2L1 results in decreased susceptibility to N,N-dimethylphytosphingosine (PMID 19481559)
- benzyloxycarbonyl-isoleucyl-glutamyl-threonyl-aspartic acid fluoromethyl ketone inhibits the reaction [N,N-dimethylphytosphingosine results in increased cleavage of BID protein] (PMID 19481559)
- benzyloxycarbonyl-isoleucyl-glutamyl-threonyl-aspartic acid fluoromethyl ketone inhibits the reaction [N,N-dimethylphytosphingosine results in increased cleavage of and results in increased activity of CASP3 protein] (PMID 19481559)
- 1,2-Dihydroxybenzene-3,5-Disulfonic Acid Disodium Salt inhibits the reaction [N,N-dimethylphytosphingosine results in increased activity of CASP8 protein] (PMID 19481559)
- benzyloxycarbonyl-isoleucyl-glutamyl-threonyl-aspartic acid fluoromethyl ketone inhibits the reaction [N,N-dimethylphytosphingosine results in increased cleavage of and results in increased activity of CASP8 protein] (PMID 19481559)
- N,N-dimethylphytosphingosine results in increased cleavage of and results in increased activity of CASP8 protein (PMID 19481559)
- Quercetin inhibits the reaction [N,N-dimethylphytosphingosine results in increased activity of CASP8 protein] (PMID 19481559)
- benzyloxycarbonyl-isoleucyl-glutamyl-threonyl-aspartic acid fluoromethyl ketone inhibits the reaction [N,N-dimethylphytosphingosine results in increased cleavage of PARP1 protein] (PMID 19481559)
